VEGFB: pathway-derived functional interactions
Reactome functional interaction network. Organism: Homo sapiens.

- VEGFB acts on [activation] RASA1.
- VEGFB is acted on by [expression control] EGR1, SP1, TFAP2A.
- VEGFB is functionally linked, without direction, to [same complex, shared input] FLT1.